# Rap guanine nucleotide exchange factor 3 (RAPGEF3, UniProt O95398)

Organism: Homo sapiens

## Function
Guanine nucleotide exchange factor (GEF) for RAP1A and RAP2A small GTPases that is activated by binding cAMP

## Reactions catalysed
cAMP + Rap guanine nucleotide exchange factor 3 + Guanosine triphosphate + Ras-related protein Rap-1A => Guanosine diphosphate + Ras-related protein Rap-1A

## Regulation
Rap guanine nucleotide exchange factor 3 activates (+) vesicle associated membrane protein 2